Caption: (A) Functions of Müller cells. (a)(b) Müller cells can maintain water and ion homeostasis. Water and ions enter cells mainly through Kir2.1 and water channel proteins on the membrane, which form synapses with retinal neurons. Water and ions are transported out of Müller cells through Kir4.1 and aquaporin (AQP)4 on the cell membrane near the vascular plexus and vitreous cavity. (c) Lactate produced during glycolysis can be converted to pyruvate, which then enters neurons as a metabolic substrate for the tricarboxylic acid (TCA) cycle. (d) Retinal neurons release glutamate while transmitting visual signals, and Müller cells take up neurotransmitters including glutamate and direct them into two different metabolic pathways: glutamate is converted to glutamine by glutamate synthetase (GS), which is then released from Müller cells via the sodium-coupled neutral amino acid transporter protein (SNAT), and finally transported back to neurons. (B) Metabolic abnormalities in diabetes, BRB damage, and inflammatory and immune mechanisms are associated with cellular dysfunction and are important pathological mechanisms of DR
Paper: Exploration Progress on Inflammatory Responses and Immune Regulatory Mechanisms in Diabetic Retinopathy. Shizhou Cheng, et al. J Inflamm Res. 2025;18(NA). PMC12402826, F4
Pathway figure: Functions of Müller cells
